# FMN regulon

Organism: Vibrio angustum S14
Source: RegPrecise 3
Regulator type: RNA regulatory element
Size: 1 genes in 1 operons
Method: comparative genomics reconstruction; positions are relative to the first gene's start codon

Regulated operons:
- ribB. Element: TATTAATTCTCAGGG... at -164 (score 124.2). Genes: ribB (VAS14_06598): 3,4-dihydroxy-2-butanone 4-phosphate synthase.

Biological process: Riboflavin biosynthesis
Effector: Flavin mononucleotide
Regulator family: RF00050
Regulog: FMN - Vibrionales
